Complex: Skeletal muscle sarcoglycan complex SGC, alpha-beta-gamma-delta
Species: Mus musculus
Database: CORUM
Description: The authors show that mice lacking delta-sarcoglycan developed muscular dystrophy and cardiomyopathy similar to mice lacking gamma-sarcoglycan.
Functions: striated muscle contraction; skeletal muscle tissue development; striated muscle tissue development; plasma membrane
Disease: Sarcoglycan complex (SGC) is involved in muscular dystrophy and cardiomyopathy (PMID:15117830).
Cell line: striated muscle
Purification: coimmunoprecipitation
Reference: PMID 10862711

Subunits (4):
- Sgca (sarcoglycan, alpha (dystrophin-associated glycoprotein)): Alpha-sarcoglycan
- Sgcb (sarcoglycan, beta (dystrophin-associated glycoprotein)): Beta-sarcoglycan
- Sgcd (sarcoglycan, delta (dystrophin-associated glycoprotein)): Delta-sarcoglycan
- Sgcg (sarcoglycan, gamma (dystrophin-associated glycoprotein)): Gamma-sarcoglycan
